Cartoon showing the major signaling pathways targeted by phytochemicals in cancer
Targeting Cancer with Phytochemicals via Their Fine Tuning of the Cell Survival Signaling Pathways. Salvatore Chirumbolo, et al. Int J Mol Sci. 2018 Nov;19(11):3568. PMC6274856, F1

Cartoon showing the major signaling pathways targeted by phytochemicals in cancer. Phytochemicals principally act as inhibitors which red arrows indicate in the PI3K/Akt signaling pathway. Green arrows indicate the action promoted or activated by flavonoids, also following the inhibitory signaling cascades. For details and acronyms, see the text.

Candidate Homo sapiens genes, from OCR of the figure and alias matching: PTEN, MTOR, EIF4B, RAF1
